Pathway figure: Synthetic mRNAs; Their Analogue Caps and Contribution to Disease
Paper: Synthetic mRNAs; Their Analogue Caps and Contribution to Disease. Anthony M. Kyriakopoulos, et al. Diseases. 2021 Sep;9(3):57. PMC8395722, F2
Automatic matches of the figure's words to Homo sapiens gene names (unchecked): MDM2, CD28, TSC1, TSC2, DAPK1, BCL2

Caption: The pathways where mTORC1 remains activated or its function is bypassed and predispose to disease. (A) The mTOR remains activated by insulin and insulin like molecules and nutrients such as glucose, amino acids and other environmental factors [,,]. (B) Interaction of DAPK1 with TSC1 causes inhibition of mTORC1 suppression. Following, the liberated TSC2 from TSC1/TSC2 complex activates mTOR [,,]. (C) Phosphorylation of Beclin 1 in its BH3 domain causes dissociation of Beclin 1 from its inhibitors Bcl-X(L) and Bcl-2 to activate autophagy []. (D) During CD 28 signaling the Akt kinase activity is repressed therefore alleviating mTORC1 inhibition [,]. (E) Wnt pathway activates directly the mTORC1 bypassing GSK3β inhibition []. (F) Deactivation of p53 function pause breaks for mTROC1 activity [].
